Air Pollutants (part 50 of 72)
Homo sapiens, Comparative Toxicogenomics Database, MeSH D000393

- [Air Pollutants results in increased abundance of Ozone] which affects the expression of RELT mRNA (PMID 35430440)
- [Air Pollutants results in increased abundance of Ozone] which affects the expression of REM2 mRNA (PMID 35430440)
- [Air Pollutants results in increased abundance of Ozone] which affects the expression of RENBP mRNA (PMID 35430440)
- [Air Pollutants results in increased abundance of Particulate Matter] which results in decreased expression of RENO1 mRNA (PMID 38156290)
- [Air Pollutants results in increased abundance of [Acrolein co-treated with methacrylaldehyde co-treated with alpha-pinene co-treated with Ozone]] which results in decreased expression of REPIN1 mRNA (PMID 32699268)
- [Air Pollutants results in increased abundance of Ozone] which affects the expression of REPS1 mRNA (PMID 35430440)
- [Air Pollutants results in increased abundance of Particulate Matter] which results in increased expression of REPS1 mRNA (PMID 38156290)
- [Air Pollutants results in increased abundance of Ozone] which affects the expression of RER1 mRNA (PMID 35430440)
- [Air Pollutants results in increased abundance of [Acrolein co-treated with methacrylaldehyde co-treated with alpha-pinene co-treated with Ozone]] which results in increased expression of RERE mRNA (PMID 32699268)
- [Air Pollutants results in increased abundance of Ozone] which affects the expression of RERE mRNA (PMID 35430440)
- [Air Pollutants results in increased abundance of Particulate Matter] which results in increased expression of RERE mRNA (PMID 37586242)
- [Air Pollutants results in increased abundance of Particulate Matter] which results in decreased expression of RERG mRNA (PMID 26382838)
- [Air Pollutants results in increased abundance of Ozone] which affects the expression of REST mRNA (PMID 35430440)
- [Air Pollutants results in increased abundance of Particulate Matter] which results in decreased expression of RETREG3 mRNA (PMID 37586242)
- [Air Pollutants results in increased abundance of [Acrolein co-treated with methacrylaldehyde co-treated with alpha-pinene co-treated with Ozone]] which results in increased oxidation of RETSAT mRNA (PMID 32699268)
- [Smoke results in increased abundance of Air Pollutants] which results in decreased expression of RETSAT mRNA (PMID 38245732)
- [[Coal results in increased abundance of Smoke] which results in increased abundance of Air Pollutants] which results in decreased expression of REV1 mRNA (PMID 26468118)
- [Air Pollutants results in increased abundance of Particulate Matter] which results in decreased expression of REV3L mRNA (PMID 37586242)
- [Air Pollutants results in increased abundance of Ozone] which affects the expression of REXO1 mRNA (PMID 35430440)
- [Air Pollutants results in increased abundance of [Acrolein co-treated with methacrylaldehyde co-treated with alpha-pinene co-treated with Ozone]] which results in increased expression of REXO2 mRNA (PMID 32699268)
- [Air Pollutants results in increased abundance of [Acrolein co-treated with methacrylaldehyde co-treated with alpha-pinene co-treated with Ozone]] which results in increased oxidation of REXO4 mRNA (PMID 32699268)
- [Air Pollutants results in increased abundance of [Acrolein co-treated with methacrylaldehyde co-treated with alpha-pinene co-treated with Ozone]] which results in increased expression of REXO5 mRNA (PMID 32699268)
- [Air Pollutants results in increased abundance of Ozone] which affects the expression of RFC1 mRNA (PMID 35430440)
- [Air Pollutants results in increased abundance of Particulate Matter] which results in decreased expression of RFC1 mRNA (PMID 37586242)
- [Air Pollutants results in increased abundance of Particulate Matter] which results in decreased expression of RFC3 mRNA (PMID 37586242)
- [Air Pollutants results in increased abundance of Particulate Matter] which results in decreased expression of RFC4 mRNA (PMID 37586242)
- [Air Pollutants results in increased abundance of Particulate Matter] which results in decreased expression of RFC5 mRNA (PMID 37586242)
- [Smoke results in increased abundance of Air Pollutants] which results in decreased expression of RFC5 mRNA (PMID 38245732)
- [Air Pollutants results in increased abundance of Particulate Matter] which results in decreased expression of RFK mRNA (PMID 37586242)
- [Air Pollutants results in increased abundance of Particulate Matter] which results in decreased expression of RFLNB mRNA (PMID 37586242)
- [Air Pollutants results in increased abundance of Ozone] which affects the expression of RFNG mRNA (PMID 35430440)
- [Air Pollutants results in increased abundance of Particulate Matter] which results in increased expression of RFNG mRNA (PMID 38156290)
- [Air Pollutants results in increased abundance of Ozone] which affects the expression of RFX1 mRNA (PMID 35430440)
- [Smoke results in increased abundance of Air Pollutants] which results in increased expression of RFX2 mRNA (PMID 38245732)
- [Smoke results in increased abundance of Air Pollutants] which results in increased expression of RFX3 mRNA (PMID 38245732)
- [Air Pollutants results in increased abundance of Particulate Matter analog] which results in increased expression of RFXAP mRNA (PMID 38156290)
- [Air Pollutants results in increased abundance of Particulate Matter] which results in increased expression of RGCC mRNA (PMID 37586242)
- [Air Pollutants results in increased abundance of Particulate Matter] which results in decreased expression of RGL1 mRNA (PMID 37586242)
- [Air Pollutants results in increased abundance of Ozone] which affects the expression of RGL2 mRNA (PMID 35430440)
- [Air Pollutants results in increased abundance of Ozone] which affects the expression of RGL3 mRNA (PMID 35430440)
- [Air Pollutants results in increased abundance of Particulate Matter] which results in decreased expression of RGMA mRNA (PMID 38156290)
- [Air Pollutants results in increased abundance of Particulate Matter analog] which results in decreased expression of RGMB-AS1 mRNA (PMID 38156290)
- [Air Pollutants results in increased abundance of Particulate Matter] which results in decreased expression of RGMB-AS1 mRNA (PMID 38156290)
- [Air Pollutants results in increased abundance of Particulate Matter] which results in decreased expression of RGN mRNA (PMID 38200189)
- [Air Pollutants results in increased abundance of Particulate Matter] which results in increased expression of RGPD5 mRNA (PMID 35653832)
- [Smoke results in increased abundance of Air Pollutants] which results in decreased expression of RGS10 mRNA (PMID 38245732)
- [Air Pollutants results in increased abundance of [Acrolein co-treated with methacrylaldehyde co-treated with alpha-pinene co-treated with Ozone]] which results in increased expression of RGS12 mRNA (PMID 32699268)
- [Air Pollutants results in increased abundance of Ozone] which affects the expression of RGS14 mRNA (PMID 35430440)
- [Air Pollutants results in increased abundance of Particulate Matter] which results in decreased expression of RGS17 mRNA (PMID 37586242)
- [Air Pollutants results in increased abundance of Particulate Matter] which results in decreased expression of RGS18 mRNA (PMID 38200189)
- [Air Pollutants results in increased abundance of Particulate Matter] which results in decreased expression of RGS2 mRNA (PMID 38200189)
- [Air Pollutants results in increased abundance of Particulate Matter] which results in increased expression of RGS2 mRNA (PMID 38156290)
- [Air Pollutants results in increased abundance of Particulate Matter] which results in increased expression of RGS20 mRNA (PMID 38156290)
- [Smoke results in increased abundance of Air Pollutants] which results in increased expression of RGS22 mRNA (PMID 38245732)
- [Air Pollutants results in increased abundance of Particulate Matter] which results in increased expression of RGS3 mRNA (PMID 38156290)
- [Smoke results in increased abundance of Air Pollutants] which results in decreased expression of RGS3 mRNA (PMID 38245732)
- [Air Pollutants results in increased abundance of Particulate Matter] which results in decreased expression of RGS4 mRNA (PMID 37586242, 38156290)
- [Air Pollutants results in increased abundance of Particulate Matter analog] which results in increased expression of RGS5 mRNA (PMID 38156290)
- [Air Pollutants results in increased abundance of Particulate Matter] which results in increased expression of RGS5 mRNA (PMID 38156290)
- [Air Pollutants results in increased abundance of Particulate Matter analog] which results in increased expression of RHBDD1 mRNA (PMID 38156290)
- [Air Pollutants results in increased abundance of Particulate Matter] which results in increased expression of RHBDD1 mRNA (PMID 38156290)
- [Air Pollutants results in increased abundance of [Acrolein co-treated with methacrylaldehyde co-treated with alpha-pinene co-treated with Ozone]] which results in increased oxidation of RHBDD2 mRNA (PMID 32699268)
- [Smoke results in increased abundance of Air Pollutants] which results in increased expression of RHBDD2 mRNA (PMID 38245732)
- [Air Pollutants results in increased abundance of Particulate Matter] which results in increased expression of RHBDF2 mRNA (PMID 38156290)
- [Air Pollutants results in increased abundance of Ozone] which affects the expression of RHBDL1 mRNA (PMID 35430440)
- [Smoke results in increased abundance of Air Pollutants] which results in increased expression of RHBDL1 mRNA (PMID 38245732)
- [Air Pollutants results in increased abundance of Particulate Matter analog] which results in increased expression of RHEBL1 mRNA (PMID 38156290)
- [Air Pollutants results in increased abundance of Particulate Matter] which results in increased expression of RHEBL1 mRNA (PMID 38156290)
- [Air Pollutants results in increased abundance of Particulate Matter] which results in decreased expression of RHNO1 mRNA (PMID 37586242)
- [Air Pollutants results in increased abundance of Ozone] which affects the expression of RHOB mRNA (PMID 35430440)
- [Air Pollutants results in increased abundance of Particulate Matter] which results in increased expression of RHOB mRNA (PMID 37586242)
- [Air Pollutants results in increased abundance of [Acrolein co-treated with methacrylaldehyde co-treated with alpha-pinene co-treated with Ozone]] which results in increased oxidation of RHOBTB1 mRNA (PMID 32699268)
- [Air Pollutants results in increased abundance of Particulate Matter] which results in decreased expression of RHOBTB1 mRNA (PMID 37586242)
- [Air Pollutants results in increased abundance of Particulate Matter analog] which results in decreased expression of RHOBTB2 mRNA (PMID 38156290)
- [Air Pollutants results in increased abundance of Particulate Matter] which results in decreased expression of RHOBTB2 mRNA (PMID 38156290)
- [Air Pollutants results in increased abundance of Particulate Matter analog] which results in decreased expression of RHOBTB3 mRNA (PMID 38156290)
- [Air Pollutants results in increased abundance of Particulate Matter] which results in decreased expression of RHOBTB3 mRNA (PMID 38156290)
- [Air Pollutants results in increased abundance of [Acrolein co-treated with methacrylaldehyde co-treated with alpha-pinene co-treated with Ozone]] which results in increased oxidation of RHOC mRNA (PMID 32699268)
- [Air Pollutants results in increased abundance of Particulate Matter] which results in increased expression of RHOC mRNA (PMID 37586242)
- [Air Pollutants results in increased abundance of Particulate Matter] which results in decreased expression of RHOF mRNA (PMID 38156290)
- [Smoke results in increased abundance of Air Pollutants] which results in decreased expression of RHOF mRNA (PMID 38245732)
- [Air Pollutants results in increased abundance of Particulate Matter] which results in decreased expression of RHOT1 mRNA (PMID 37586242)
- [Air Pollutants results in increased abundance of [Acrolein co-treated with methacrylaldehyde co-treated with alpha-pinene co-treated with Ozone]] which results in increased expression of RHOT2 mRNA (PMID 32699268)
- [Air Pollutants results in increased abundance of Ozone] which affects the expression of RHOT2 mRNA (PMID 35430440)
- [Smoke results in increased abundance of Air Pollutants] which results in increased expression of RHOT2 mRNA (PMID 38245732)
- [Air Pollutants results in increased abundance of Particulate Matter] which results in decreased expression of RHOV mRNA (PMID 38156290)
- [Air Pollutants results in increased abundance of Particulate Matter] which results in increased expression of RHOV mRNA (PMID 37586242)
- [Air Pollutants results in increased abundance of Particulate Matter] which results in increased expression of RHPN1 mRNA (PMID 37586242)
- [Smoke results in increased abundance of Air Pollutants] which results in decreased expression of RHPN1 mRNA (PMID 38245732)
- [Smoke results in increased abundance of Air Pollutants] which results in increased expression of RIBC1 mRNA (PMID 38245732)
- [Smoke results in increased abundance of Air Pollutants] which results in increased expression of RIBC2 mRNA (PMID 38245732)
- [Air Pollutants results in increased abundance of Ozone] which affects the expression of RIC8A mRNA (PMID 35430440)
- [Air Pollutants results in increased abundance of [Acrolein co-treated with methacrylaldehyde co-treated with alpha-pinene co-treated with Ozone]] which results in increased oxidation of RIC8B mRNA (PMID 32699268)
- [Air Pollutants results in increased abundance of Particulate Matter] which results in decreased expression of RIDA mRNA (PMID 37586242)
- [Air Pollutants results in increased abundance of [Acrolein co-treated with methacrylaldehyde co-treated with alpha-pinene co-treated with Ozone]] which results in decreased expression of RIF1 mRNA (PMID 32699268)
- [Smoke results in increased abundance of Air Pollutants] which results in decreased expression of RIGI mRNA (PMID 38245732)
- [Smoke results in increased abundance of Air Pollutants] which results in increased expression of RIIAD1 mRNA (PMID 38245732)
- [Air Pollutants results in increased abundance of Ozone] which affects the expression of RILPL1 mRNA (PMID 35430440)
- [Air Pollutants results in increased abundance of Particulate Matter] which results in increased expression of RILPL1 mRNA (PMID 38156290)
- [Air Pollutants results in increased abundance of [Acrolein co-treated with methacrylaldehyde co-treated with alpha-pinene co-treated with Ozone]] which results in increased expression of RIMKLB mRNA (PMID 32699268)
- [[Coal results in increased abundance of Smoke] which results in increased abundance of Air Pollutants] which results in decreased expression of RIMOC1 mRNA (PMID 26468118)
- [Air Pollutants results in increased abundance of Particulate Matter] which results in decreased expression of RIMS4 mRNA (PMID 38156290)
- [Air Pollutants results in increased abundance of Particulate Matter] which results in decreased expression of RIN2 mRNA (PMID 38156290)
- [Air Pollutants results in increased abundance of Ozone] which affects the expression of RINL mRNA (PMID 35430440)
- [Air Pollutants results in increased abundance of Ozone] which affects the expression of RINT1 mRNA (PMID 35430440)
- [Air Pollutants results in increased abundance of Particulate Matter] which results in decreased expression of RINT1 mRNA (PMID 37586242)
- [Air Pollutants results in increased abundance of Particulate Matter] which results in increased expression of RINT1 mRNA (PMID 38156290)
- [Smoke results in increased abundance of Air Pollutants] which results in decreased expression of RINT1 mRNA (PMID 38245732)
- [Air Pollutants results in increased abundance of [Acrolein co-treated with methacrylaldehyde co-treated with alpha-pinene co-treated with Ozone]] which results in increased oxidation of RIOK1 mRNA (PMID 32699268)
- [Air Pollutants results in increased abundance of Ozone] which affects the expression of RIOK1 mRNA (PMID 35430440)
- [Air Pollutants results in increased abundance of Particulate Matter] which results in decreased expression of RIOK1 mRNA (PMID 37586242)
- [Air Pollutants results in increased abundance of Particulate Matter] which results in decreased expression of RIOK2 mRNA (PMID 37586242)
- [Air Pollutants results in increased abundance of Particulate Matter] which results in increased expression of RIOK3 mRNA (PMID 38156290)
- [Air Pollutants results in increased abundance of Particulate Matter] which results in decreased expression of RIOX1 mRNA (PMID 37586242)
- [Air Pollutants results in increased abundance of Particulate Matter analog] which results in increased expression of RIOX2 mRNA (PMID 38156290)
- [Air Pollutants results in increased abundance of Particulate Matter] which results in increased expression of RIOX2 mRNA (PMID 38156290)
- [Air Pollutants results in increased abundance of Particulate Matter] which results in decreased expression of RIPK2 mRNA (PMID 37586242)
- [Air Pollutants results in increased abundance of Particulate Matter analog] which results in decreased expression of RIPK4 mRNA (PMID 38156290)
- [Air Pollutants results in increased abundance of Particulate Matter] which results in decreased expression of RIPK4 mRNA (PMID 38156290)
- [Air Pollutants results in increased abundance of Particulate Matter analog] which results in decreased expression of RIPOR2 mRNA (PMID 38156290)
- [Air Pollutants results in increased abundance of Particulate Matter] which results in decreased expression of RIPOR2 mRNA (PMID 38156290)
- [Smoke results in increased abundance of Air Pollutants] which results in increased expression of RIPOR2 mRNA (PMID 38245732)
- [Air Pollutants results in increased abundance of Particulate Matter] which results in increased expression of RMC1 mRNA (PMID 38156290)
- [Air Pollutants results in increased abundance of Particulate Matter] which results in decreased expression of RMI1 mRNA (PMID 37586242)
- [Air Pollutants results in increased abundance of Particulate Matter] which results in decreased expression of RMI2 mRNA (PMID 37586242)
- [Air Pollutants results in increased abundance of Ozone] which affects the expression of RMP24 mRNA (PMID 35430440)
- [Air Pollutants results in increased abundance of [Acrolein co-treated with methacrylaldehyde co-treated with alpha-pinene co-treated with Ozone]] which results in increased expression of RMP64 mRNA (PMID 32699268)
- [Smoke results in increased abundance of Air Pollutants] which results in increased expression of RN7SK mRNA (PMID 38245732)
- [Smoke results in increased abundance of Air Pollutants] which results in decreased expression of RN7SL1 mRNA (PMID 38245732)
- [Smoke results in increased abundance of Air Pollutants] which results in decreased expression of RN7SL2 mRNA (PMID 38245732)
- [Air Pollutants results in increased abundance of Particulate Matter] which results in increased expression of RNASE1 mRNA (PMID 37586242)
- [Air Pollutants results in increased abundance of Ozone] which affects the expression of RNASE2 mRNA (PMID 35430440)
- [Air Pollutants results in increased abundance of Particulate Matter] which results in decreased expression of RNASE2 mRNA (PMID 38200189)
- [Air Pollutants results in increased abundance of Particulate Matter] which results in increased expression of RNASE7 mRNA (PMID 38156290)
- [Air Pollutants results in increased abundance of Particulate Matter] which results in decreased expression of RNASEH2A mRNA (PMID 37586242)
- [Smoke results in increased abundance of Air Pollutants] which results in increased expression of RNASEH2A mRNA (PMID 38245732)
- [Air Pollutants results in increased abundance of [Acrolein co-treated with methacrylaldehyde co-treated with alpha-pinene co-treated with Ozone]] which affects the expression of RNASEH2B mRNA (PMID 32699268)
- [Air Pollutants results in increased abundance of [Acrolein co-treated with methacrylaldehyde co-treated with alpha-pinene co-treated with Ozone]] which results in increased expression of RNASEH2C mRNA (PMID 32699268)
- [Air Pollutants results in increased abundance of Ozone] which affects the expression of RNASEK mRNA (PMID 35430440)
- [Air Pollutants results in increased abundance of [Acrolein co-treated with methacrylaldehyde co-treated with alpha-pinene co-treated with Ozone]] which results in increased oxidation of RNASEL mRNA (PMID 32699268)
- [Air Pollutants results in increased abundance of Particulate Matter] which results in decreased expression of RNASET2 mRNA (PMID 38156290)
- [Air Pollutants results in increased abundance of Particulate Matter] which results in increased expression of RND1 mRNA (PMID 37586242)
- [Air Pollutants results in increased abundance of Particulate Matter] which results in decreased expression of RND2 mRNA (PMID 38156290)
- [Air Pollutants results in increased abundance of Particulate Matter analog] which results in decreased expression of RND3 mRNA (PMID 38156290)
- [Air Pollutants results in increased abundance of Particulate Matter] which results in decreased expression of RND3 mRNA (PMID 37586242, 38156290)
- [Air Pollutants results in increased abundance of [Acrolein co-treated with methacrylaldehyde co-treated with alpha-pinene co-treated with Ozone]] which results in increased oxidation of RNF10 mRNA (PMID 32699268)
- [Air Pollutants results in increased abundance of Particulate Matter] which results in increased expression of RNF10 mRNA (PMID 38200189)
- [Air Pollutants results in increased abundance of [Acrolein co-treated with methacrylaldehyde co-treated with alpha-pinene co-treated with Ozone]] which results in decreased expression of RNF103 mRNA (PMID 32699268)
- [Air Pollutants results in increased abundance of Ozone] which affects the expression of RNF103 mRNA (PMID 35430440)
- [Air Pollutants results in increased abundance of Ozone] which affects the expression of RNF103-CHMP3 mRNA (PMID 35430440)
- [Air Pollutants results in increased abundance of Particulate Matter] which results in decreased expression of RNF11 mRNA (PMID 37586242)
- [Air Pollutants results in increased abundance of Particulate Matter] which results in decreased expression of RNF111 mRNA (PMID 37586242)
- [Air Pollutants results in increased abundance of Particulate Matter] which results in decreased expression of RNF114 mRNA (PMID 37586242)
- [Air Pollutants results in increased abundance of Particulate Matter] which results in decreased expression of RNF115 mRNA (PMID 37586242)
- [Air Pollutants results in increased abundance of [Acrolein co-treated with methacrylaldehyde co-treated with alpha-pinene co-treated with Ozone]] which results in increased oxidation of RNF123 mRNA (PMID 32699268)
- [Air Pollutants results in increased abundance of Particulate Matter] which results in increased expression of RNF125 mRNA (PMID 38156290)
- [Air Pollutants results in increased abundance of Particulate Matter] which results in increased expression of RNF126 mRNA (PMID 37586242)
- [Air Pollutants results in increased abundance of Particulate Matter] which results in decreased expression of RNF128 mRNA (PMID 37586242, 38156290)
- [Air Pollutants results in increased abundance of [Acrolein co-treated with methacrylaldehyde co-treated with alpha-pinene co-treated with Ozone]] which results in increased expression of RNF13 mRNA (PMID 32699268)
- [Air Pollutants results in increased abundance of Particulate Matter] which results in decreased expression of RNF135 mRNA (PMID 37586242)
- [Air Pollutants results in increased abundance of Particulate Matter] which results in decreased expression of RNF138 mRNA (PMID 37586242)
- [Air Pollutants results in increased abundance of Particulate Matter] which results in decreased expression of RNF139 mRNA (PMID 37586242)
- [[Coal results in increased abundance of Smoke] which results in increased abundance of Air Pollutants] which results in decreased expression of RNF139 mRNA (PMID 26468118)
- [Air Pollutants results in increased abundance of Particulate Matter analog] which results in increased expression of RNF14 mRNA (PMID 38156290)
- [Air Pollutants results in increased abundance of Particulate Matter] which results in decreased expression of RNF14 mRNA (PMID 37586242)
- [Air Pollutants results in increased abundance of Particulate Matter] which results in increased expression of RNF14 mRNA (PMID 38156290)
- [Air Pollutants results in increased abundance of Particulate Matter] which results in decreased expression of RNF144B mRNA (PMID 38156290)
- [Air Pollutants results in increased abundance of Particulate Matter] which results in decreased expression of RNF145 mRNA (PMID 38156290)
- [Air Pollutants results in increased abundance of Particulate Matter analog] which results in increased expression of RNF150 mRNA (PMID 38156290)
- [Air Pollutants results in increased abundance of Particulate Matter] which results in increased expression of RNF150 mRNA (PMID 38156290)
- [Air Pollutants results in increased abundance of Particulate Matter] which results in decreased expression of RNF157 mRNA (PMID 38156290)
- [Air Pollutants results in increased abundance of Ozone] which affects the expression of RNF166 mRNA (PMID 35430440)
- [Air Pollutants results in increased abundance of Particulate Matter] which results in decreased expression of RNF169 mRNA (PMID 37586242)
- [Air Pollutants results in increased abundance of Particulate Matter analog] which results in increased expression of RNF175 mRNA (PMID 38156290)
- [Air Pollutants results in increased abundance of Particulate Matter] which results in decreased expression of RNF182 mRNA (PMID 37586242)
- [Air Pollutants results in increased abundance of Particulate Matter] which results in increased expression of RNF19B mRNA (PMID 38156290)
- [Air Pollutants results in increased abundance of Nitrogen Dioxide] which results in decreased methylation of RNF2 5' UTR (PMID 28843141)
- [Air Pollutants results in increased abundance of Particulate Matter] which results in decreased expression of RNF20 mRNA (PMID 37586242)
- [Air Pollutants results in increased abundance of Ozone] which affects the expression of RNF214 mRNA (PMID 35430440)
- [Air Pollutants results in increased abundance of Particulate Matter] which results in increased expression of RNF223 mRNA (PMID 38156290)
- [Air Pollutants results in increased abundance of Particulate Matter] which results in increased expression of RNF227 mRNA (PMID 38156290)
- [Air Pollutants results in increased abundance of Ozone] which affects the expression of RNF24 mRNA (PMID 35430440)
- [Air Pollutants results in increased abundance of Particulate Matter] which results in increased expression of RNF24 mRNA (PMID 38156290)
- [Air Pollutants results in increased abundance of [Acrolein co-treated with methacrylaldehyde co-treated with alpha-pinene co-treated with Ozone]] which results in increased oxidation of RNF31 mRNA (PMID 32699268)
- [Air Pollutants results in increased abundance of Ozone] which affects the expression of RNF31 mRNA (PMID 35430440)
- [Smoke results in increased abundance of Air Pollutants] which results in increased expression of RNF32 mRNA (PMID 38245732)
- [Air Pollutants results in increased abundance of Particulate Matter] which results in increased expression of RNF32-DT mRNA (PMID 38156290)
- [Air Pollutants results in increased abundance of [Acrolein co-treated with methacrylaldehyde co-treated with alpha-pinene co-treated with Ozone]] which results in increased expression of RNF4 mRNA (PMID 32699268)
- [Air Pollutants results in increased abundance of Particulate Matter] which results in decreased expression of RNF4 mRNA (PMID 37586242)
- [Air Pollutants results in increased abundance of Ozone] which affects the expression of RNF40 mRNA (PMID 35430440)
- [Air Pollutants results in increased abundance of Ozone] which affects the expression of RNF44 mRNA (PMID 35430440)
- [Air Pollutants results in increased abundance of Particulate Matter] which results in increased expression of RNF6 mRNA (PMID 38156290)
- [Air Pollutants results in increased abundance of Ozone] which affects the expression of RNF7 mRNA (PMID 35430440)
- [Air Pollutants results in increased abundance of Particulate Matter] which results in decreased expression of RNF7 mRNA (PMID 37586242)
- [Air Pollutants results in increased abundance of Ozone] which affects the expression of RNFT1 mRNA (PMID 35430440)
- [Air Pollutants results in increased abundance of Particulate Matter] which results in increased expression of RNFT1 mRNA (PMID 38156290)
- [Smoke results in increased abundance of Air Pollutants] which results in increased expression of RNH1 mRNA (PMID 38245732)
- [Air Pollutants results in increased abundance of [Acrolein co-treated with methacrylaldehyde co-treated with alpha-pinene co-treated with Ozone]] which results in decreased expression of RNMT mRNA (PMID 32699268)
- [Air Pollutants results in increased abundance of Ozone] which affects the expression of RNMT mRNA (PMID 35430440)
- [Air Pollutants results in increased abundance of [Acrolein co-treated with methacrylaldehyde co-treated with alpha-pinene co-treated with Ozone]] which results in increased oxidation of RNPEP mRNA (PMID 32699268)
- [Smoke results in increased abundance of Air Pollutants] which results in increased expression of RNPEP mRNA (PMID 38245732)
- [Air Pollutants results in increased abundance of Ozone] which affects the expression of RNPEPL1 mRNA (PMID 35430440)
- [Air Pollutants results in increased abundance of Particulate Matter] which results in decreased expression of RNPEPL1 mRNA (PMID 38156290)
- [Air Pollutants results in increased abundance of Particulate Matter] which results in decreased expression of RNR1 mRNA (PMID 38200189)
- [Smoke results in increased abundance of Air Pollutants] which results in decreased expression of RNR1 mRNA (PMID 38245732)
